Ptpn6: innate immunity interactions
Curated in InnateDB. Organism: Mus musculus.

- Cd22 interacts with Ptpn6 (physical association). anti bait coimmunoprecipitation, B cell, spleen, PMID 15277237
- Cd22 interacts with Ptpn6 (physical association). anti tag coimmunoprecipitation, B cell, B-lymphoma cell line, PMID 18024433; coimmunoprecipitation, T cell, spleen, PMID 15364920; coimmunoprecipitation, B cell, B-cell lymphoma cell, PMID 19150402; anti bait coimmunoprecipitation, B cell, B-lymphoma cell line, PMID 10228003; pull down, B cell, spleen, PMID 10748054
- Complex of 3 interactors (phosphorylation reaction; Ptpn6 as enzyme, NFAT5 as enzyme target). in-gel kinase assay, PMID 20351292
- Complex of 3 interactors (physical association). anti bait coimmunoprecipitation, B cell, B-lymphoma cell line, PMID 15668918
- Complex of 3 interactors (physical association). anti bait coimmunoprecipitation, B cell, PMID 23509253
- Complex of 3 interactors (physical association). anti bait coimmunoprecipitation, macrophage, bone marrow, PMID 20398663; anti bait coimmunoprecipitation, B cell, PMID 19687229; anti bait coimmunoprecipitation, thymocyte, PMID 19684158; anti bait coimmunoprecipitation, PMID 22660330
- Complex of 3 interactors (physical association). anti tag coimmunoprecipitation, B cell, B-cell lymphoma cell, PMID 23509253
- Complex of 3 interactors (physical association). pull down, B cell, spleen, PMID 10748054
- Complex of 4 interactors (physical association). anti bait coimmunoprecipitation, eosinophil, spleen, PMID 18316626
- Complex of 4 interactors (physical association). anti bait coimmunoprecipitation, macrophage, PMID 20398663; anti bait coimmunoprecipitation, eosinophil, spleen, PMID 18316626
- Complex of 4 interactors (physical association). anti bait coimmunoprecipitation, macrophage, bone marrow, PMID 19687229
- FAS interacts with Ptpn6 (physical association). coimmunoprecipitation, lymphocyte, bone marrow cell line, PMID 11786908
- FCRL5 interacts with Ptpn6 (physical association). anti tag coimmunoprecipitation, B cell, B-cell lymphoma cell, PMID 23509253
- IRAK1 interacts with Ptpn6 (physical association). affinity chromatography technology, epithelial cell, embryonic kidney cell line, PMID 18391954
- Irak1 interacts with Ptpn6 (physical association). coimmunoprecipitation, peritoneal macrophage, peritoneum, PMID 18391954
- Jak2 physically interacts with Ptpn6 (physical interaction). coimmunoprecipitation, pituitary gland tumor cell line, PMID 10545526; unspecified method, PMID 8943354
- Lilrb3 physically interacts with Ptpn6 (physical interaction). coimmunoprecipitation, pro-B cell, peripheral blood, PMID 11812650; coimmunoprecipitation, PMID 15723811
- Phosphorylation of Lcp2 by Ptpn6 (dephosphorylation reaction; Ptpn6 as enzyme, Lcp2 as enzyme target). phosphatase assay, PMID 15668918
- Phosphorylation of Ptpn6 by SRC (phosphorylation; SRC as enzyme, Ptpn6 as enzyme target). protein kinase assay, PMID 9261115
- Phosphorylation of SRC by Ptpn6 (dephosphorylation; Ptpn6 as enzyme, SRC as enzyme target). dephosphorylation reaction, PMID 9261115
- Ptpn6 interacts with Sirpa (physical association). coimmunoprecipitation, macrophage, ascites, PMID 17954568; coimmunoprecipitation, macrophage, ascites, PMID 16920950
- Ptpn6 physically interacts with Gab2 (physical interaction). coimmunoprecipitation, pro-B cell, peripheral blood, PMID 11812650
- Ptpn6 physically interacts with Sirpa (physical interaction). coimmunoprecipitation, macrophage, ascites, PMID 18233962
- Ptpn6 physically interacts with Stat3 (physical interaction). coimmunoprecipitation, pituitary gland tumor cell line, PMID 10545526
- SIGLEC11 interacts with Ptpn6 (physical association). coimmunoprecipitation, macrophage, ascites, PMID 10887109; anti bait coimmunoprecipitation, macrophage, ascites, PMID 11986327
- SRC physically interacts with Ptpn6 (physical interaction). gst pull down, PMID 9261115